# cadBA

Organism: Escherichia coli K-12 MG1655
Source: RegulonDB 14.5
Location: 4356470-4360031, reverse strand
Promoter sequences: the transcription start is the capital letter

Genes in order:
1. cadB (b4132): lysine:cadaverine antiporter
2. cadA (b4131): lysine decarboxylase 1

Transcription units:
- cadA, from promoter cadAp; repressed by ppGpp. Unrated evidence, PMID 31540875, 21148420, 34543694.
- cadB, cadA, from promoter cadBp (sigma70), start -75 from cadB, sequence tttgtgttatttcacctaatctttaggattaatccttttttcgtgagtaatcttatcgccAgtttggtctggtcaggaaat; activated by Lrp, CadC, GadRcs, GadX; repressed by OmpR, H-NS, ArcA-phosphorylated. Strong evidence, PMID 1370290, 8808945, 8381784, 8195083, 9692215, 1556086, 9075621, 9171439, 7836317, 24816374, 6767681, 9172436, 7001435, 7830562, 8022268, 19703467, 21890697, 18086202, 2527331.
